One subsystem of Bordbar2011_TissueSpecific-Hepatocyte_MetabolicNetwork (BioModels MODEL1111070001), a genome-scale metabolic model of Homo sapiens: 4 reactions and 7 genes.

- 2-Oxoadipate + CoA + NAD+ → CO2 + Glutaryl-CoA + NADH in the mitochondrion. 2-Oxoglutarate dehydrogenase complex, mitochondrial, encoded by (NM_000108.3 and NM_001933.3 and NM_001003941.1) or (NM_000108.3 and NM_001933.3 and NM_002541.2).
- 2-Oxoglutarate + H+ + L-Lysine + NADPH → L-Saccharopine + H2O + NADP+ in the mitochondrion. saccharopine dehydrogenase (NADP, L-lysine-forming), mitochondrial, encoded by NM_005763.2.
- L-Saccharopine + H2O + NAD+ ⇌ L-2-Aminoadipate 6-semialdehyde + L-Glutamate + H+ + NADH in the mitochondrion. saccharopine dehydrogenase (NAD, L-glutamate-forming), mitochondrial, encoded by NM_016002.2 or NM_005763.2.
- L-2-Aminoadipate 6-semialdehyde + H2O + NAD+ → L-2-Aminoadipate + 2 H+ + NADH in the mitochondrion. L-aminoadipate-semialdehyde dehydrogenase (NADH), mitochondrial (EC 1.2.1.31), encoded by NM_001182.2.

Genes: NM_001182.2, NM_000108.3, NM_001933.3, NM_001003941.1, NM_002541.2, NM_016002.2, NM_005763.2

Subsystem: Lysine Degradation